Relations of Homo sapiens ZNF37A in Comparative Toxicogenomics Database, through Pathway Commons
Gene-to-gene relations here were derived automatically, often by joining two papers through a shared chemical. They need not mean that one gene acts on the other.

ZNF37A has its expression controlled by LINC01679 [PMID 33656867]; THY1-AS1 [PMID 33656867].
ZNF37A has its state changed by AQP7 [PMID 11972053, 32406909]; AQP9 [PMID 11972053, 19341753, 32406909]; AS3MT [PMID 28537708, 32406909]; CTSL [PMID 23968587, 32406909]; GSTO1 [PMID 16930657, 32406909]; PNP [PMID 12928150, 19248796, 32406909]; SLCO1B1 [PMID 16479312, 32406909].
ZNF37A is affected by (-)-epigallocatechin 3-gallate [PMID 22079256]; Arsenic Trioxide [PMID 15761015]; N(alpha)-methyl-L-tryptophan [PMID 31054353]; Resveratrol [PMID 23557933]; acetylsalicylic acid [PMID 11906190]; arsenite(3-) [PMID 32406909]; avobenzone [PMID 31016361]; benzo[a]pyrene [PMID 27901495]; bisphenol A [PMID 25047013]; caffeine [PMID 18444173]; cisplatin [PMID 27594783]; copper(II) oxide [PMID 22077320]; copper(II) sulfate [PMID 19549813]; cyclosporin A [PMID 20106945]; ethyl methanesulfonate [PMID 23649840]; formaldehyde [PMID 23649840]; genistein [PMID 18444173]; iron dichloride [PMID 35984750]; methyl methanesulfonate [PMID 23649840]; perfluorooctane-1-sulfonic acid [PMID 27153767]; potassium chromate [PMID 22079256]; sunitinib [PMID 31533062]; valproic acid [PMID 25979313].
ZNF37A is in a complex with G3BP1.